Redox-sensitive transcriptional activator SoxR (soxR, b4063, UniProt P0ACS2)

Organism: Escherichia coli K-12 MG1655
General function: transcription, DNA-templated
Specific function: Activates the transcription of the soxS gene which itself controls the superoxide response regulon. SoxR contains a 2Fe-2S iron-sulfur cluster that may act as a redox sensor system that recognizes superoxide. The variable redox state of the Fe-S cluster is employed in vivo to modulate the transcriptional activity of SoxR in response to specific types of oxidative stress. Upon reduction of 2Fe-2S cluster, SoxR reversibly loses its transcriptional activity, but retains its DNA binding affinity.

Gene Ontology:
Function: 2 iron, 2 sulfur cluster binding; cytoplasm; DNA binding; metal ion binding; regulation of transcription, DNA-templated; response to oxidative stress; transcription, DNA-templated